Possible Homo sapiens genes, matched automatically to the figure's text: SEA, GC, SAMD9L

Caption: Signaling pathway in sea urchin sperm. (A) The guanylate cyclase (GC) serves as the receptor for the chemoattractant resact. Resact binding activates the GC, resulting in cGMP synthesis. cGMP activates the K+-selective cyclic nucleotide-gated channel (CNGK). Opening of CNGK hyperpolarizes the cell and activates a hyperpolarization-activated and cyclic nucleotide-gated (HCN) channel and a sperm-specific voltage-dependent Na+/H+ exchanger (sNHE). Opening of HCN channels restores the resting potential, whereas activation of sNHE increases the intracellular pH. Both events activate the principal Ca2+ channel CatSper, leading to a Ca2+ influx. The Ca2+ levels are restored by Ca2+ extrusion through a Na+/Ca2+/K+ exchanger (NCKX) and a Ca2+ ATPase PMCA, whereas cGMP is hydrolyzed by a phosphodiesterase (PDE). On resact binding, sea urchin sperm not only synthesize cGMP, but also cAMP, probably through activation of the soluble adenylate cyclase (SACY), which, at least in mouse sperm, forms a complex with sNHE. One known target for cAMP is the HCN channel, whose voltage-dependent opening is modulated by cAMP. (B) Schematic distribution of GC receptors and CNGK channel on the flagellum. The GC (gray) and CNGK (green) densities are drawn to scale (ratio GC dimer/CNGK is 10:1). The cGMP gradient is depicted in shades of magenta.
Paper: Sperm Sensory Signaling. Dagmar Wachten, et al. Cold Spring Harb Perspect Biol. 2017 Jul;9(7):a028225. PMC5495058, F2
Pathway figure: Signaling pathway in sea urchin sperm
